FAA1 (SGD:S000005844)
GO-CAM causal activity model. Organism: Saccharomyces cerevisiae S288C.

Annotated activities:
- FAA1 has long-chain fatty acid-CoA ligase activity [PMID 8206942]
- FAA1 has medium-chain fatty acid-CoA ligase activity [PMID 8206942]
- FAA1 acts in long-chain fatty acid import into cell (input hexadecanoic acid) [PMID 27136724]
- FAA1 acts in long-chain fatty-acyl-CoA metabolic process [PMID 11477098]
- FAA1 acts in long-chain fatty acid import into cell [PMID 12601005]
- FAA1 acts in sphingoid long-chain base transport (input phytosphingosine; input sphinganine; input sphingosine) [PMID 27136724]
Other statements:
- FAA1 (located in endoplasmic reticulum) [PMID 22842922]
- FAA1 (located in lipid droplet) [PMID 24868093]
- FAA1 (located in mitochondrial outer membrane) [PMID 16407407]
- FAA1 (located in mitochondrion) [PMID 14576278]
- FAA1 (located in plasma membrane) [PMID 27136724]